L-phenylalanine 2,3-aminomutase [(R)-3-amino-3-phenylpropanoate forming]
KEGG reaction R10286

## Equation
L-Phenylalanine <=> L-beta-Phenylalanine

## Compounds
  L-Phenylalanine (C00079, C9H11NO2)
  L-beta-Phenylalanine (C20487, C9H11NO2)

## Substrate-product pairs
  L-Phenylalanine / L-beta-Phenylalanine (RC00366)

## Enzymes
  phenylalanine aminomutase (L-beta-phenylalanine-forming) (EC 5.4.3.10)

## Orthologs
  phenylalanine aminomutase (L-beta-phenylalanine forming) (PAM, K20709)

## Cross-references
  RHEA: 34398
